# GDP-glucosidase
EC 3.2.1.42
Class: Hydrolases > Glycosylases > Glycosidases, i.e. enzymes that hydrolyse O- and S-glycosyl compounds
Systematic name: GDP-glucose glucohydrolase
Also called: guanosine diphosphoglucosidase; guanosine diphosphate D-glucose glucohydrolase

[Reaction]
* GDP-glucose + H2O = D-glucose + GDP

[Reactions in KEGG]
* GDP-glucose + H2O <=> GDP + D-Glucose (R00337)

[Substrates]
* GDP-glucose; H2O

[Products]
* D-glucose; GDP

[History]
* EC 3.2.1.42 created 1972

[References]
* Sonnino S et al. Guanosine diphosphate D-glucose glucohydrolase. Arch Biochem Biophys 116:26-33 (1966) PMID:5963308
